Automatic matches of the figure's words to Homo sapiens gene names (unchecked): CTNNB1, TCF4, KLF4, APC, GSK3B, TERT
Automatic matches of the figure's words to Mus musculus gene names (unchecked): Ctnnb1, Tcf4, Klf4, Apc, Tert

Caption: (A) Canonical WNT/β-catenin pathway. When WNT signaling is OFF (top), cytoplasmic β-catenin is phosphorylated by a destruction complex comprising of APC, AXIN, GSK-3β, and CK1α [,]. This phosphorylation marks it for proteasomal degradation, and consequently it is unavailable to bind to LEF/TCF elements in the nucleus to drive transcription of target genes [,]. When WNT signaling is ON, WNT ligands bind to LRP and Frizzled receptors leading to the destabilization of the destruction complex by a mechanism that may involve DVL protein [,]. The degradation complex is, thus, unable to phosphorylate and degrade cytoplasmic β-catenin [,]. β-catenin accumulates in the cytoplasm and then enters the nucleus to bind to TCF/LEF elements and drive transcription of WNT target genes [,]. (B) Direct interplay of TERT and β-catenin signaling. β-catenin enhances transcription of TERT by binding to its promoter region []. In mouse ES cells, this β-catenin-TERT interaction is facilitated by Klf4 []; another study showed that β-catenin induced an increase in TERT mRNA and telomerase activity is dependent on TCF4 binding to TERTp []. TERT modulates WNT signaling by interacting with BRG1 (a chromatin-remodeling protein; “?” indicates uncertainty as some groups did not observe this association), binding to the promoter of WNT responsive genes, and acting as a co-factor []. This transcriptional upregulation of WNT target genes by TERT is independent of its catalytic activity []. Abbreviations: APC, adenomatous polyposis coli; CK1α, casein kinase 1α; GSK-3β, glycogen synthase kinase 3β; and DVL, disheveled.
Paper: Exploring the Interplay of Telomerase Reverse Transcriptase and β-Catenin in Hepatocellular Carcinoma. Srishti Kotiyal, et al. Cancers (Basel). 2021 Aug;13(16):4202. PMC8393605, F2
Pathway figure: Exploring the Interplay of Telomerase Reverse Transcriptase and Beta-Catenin in Hepatocellular Carcinoma
